Left side:
- Fe(III)-heme b-[protein]: GENERIC:18976; reactive part Fe(III)-heme b (CHEBI:55376)
- nitric oxide: CHEBI:16480; formula NO, charge 0; SMILES [N]=O
- H2O [water]: CHEBI:15377; formula H2O, charge 0; SMILES O
Right side:
- Fe(II)-heme b-[protein]: GENERIC:18975; reactive part heme b (CHEBI:60344)
- nitrite: CHEBI:16301; formula NO2, charge -1; SMILES O=N[O-]
- 2 x H(+) [hydron]: CHEBI:15378; formula H, charge 1; SMILES [H+]
Reaction SMILES (left to right): C=CC1=C(C)/C2=C/C3=C(C=C)C(C)=C4/C=C5/C(C)=C(CCC(=O)[O-])C6=[N+]5[Fe-]5(N43)N3C(=C6)C(CCC(=O)[O-])=C(C)/C3=C/C1=[N+]25.[N]=O.[H]O[H]>>C=CC1=C(C)/C2=C/C3=C(C=C)C(C)=C4/C=C5/C(C)=C(CCC(=O)[O-])C6=[N+]5[Fe-2]5(N43)N3C(=C6)C(CCC(=O)[O-])=C(C)/C3=C/C1=[N+]25.O=N[O-].[H+].[H+]
Status: approved, chemically balanced.

Enzymes curated in Swiss-Prot (183 proteins, 149 organisms):
- Equus caballus (Horse): MB, Myoglobin (P68082; physiological direction right-to-left; experimental; PMID:32891753)
- Homo sapiens (Human): MB, Myoglobin (P02144; physiological direction right-to-left; experimental; PMID:32891753); CYGB, Cytoglobin (Q8WWM9; physiological direction right-to-left; experimental; PMID:29128400); NGB, Neuroglobin (Q9NPG2; physiological direction right-to-left; experimental; PMID:21296891)
- Medicago truncatula (Barrel medic) (Medicago tribuloides): Glb1-3, Anaerobic nitrite reductase Glb1-3 (A0A072TK64; physiological direction left-to-right and right-to-left; by similarity); Glb1-2, Anaerobic nitrite reductase Glb1-2 (A0A072ULZ1; physiological direction left-to-right and right-to-left; experimental; PMID:33329665); Glb1-1, Anaerobic nitrite reductase Glb1-1 (I3SPW2; physiological direction right-to-left; by similarity)
- Oryza sativa subsp. japonica (Rice): NSHB2, Anaerobic nitrite reductase NSHB2 (O04985; physiological direction right-to-left; by similarity); NSHB1, Anaerobic nitrite reductase NSHB1 (O04986; physiological direction right-to-left; experimental; PMID:21495624); NSHB5, Anaerobic nitrite reductase NSHB5 (Q75II4; physiological direction right-to-left; by similarity); NSHB4, Anaerobic nitrite reductase NSHB4 (Q94FT7; physiological direction right-to-left; by similarity); NSHB3, Anaerobic nitrite reductase NSHB3 (Q94FT8; physiological direction right-to-left; by similarity)
- Aethia pygmaea (Whiskered auklet) (Alca pygmaea): MB, Myoglobin (Q7LZM5; physiological direction right-to-left; by similarity)
- Ailuropoda melanoleuca (Giant panda): MB, Myoglobin (Q7M3C1; physiological direction right-to-left; by similarity)
- Alligator mississippiensis (American alligator): MB, Myoglobin (P02200; physiological direction right-to-left; by similarity)
- Anas poecilorhyncha (Indian spot-billed duck): MB, Myoglobin (Q7LZM2; physiological direction right-to-left; by similarity)
- Aotus trivirgatus (Three-striped night monkey) (Douroucouli): MB, Myoglobin (P02151; physiological direction right-to-left; by similarity)
- Aptenodytes forsteri (Emperor penguin): MB, Myoglobin (P02199; physiological direction right-to-left; by similarity)
- Arabidopsis thaliana (Mouse-ear cress): AHB1, Anaerobic nitrite reductase AHB1 (O24520; physiological direction right-to-left; by similarity); AHB2, Anaerobic nitrite reductase AHB2 (O24521; physiological direction right-to-left; by similarity)
- Auxis rochei (Bullet tuna): mb, Myoglobin (Q6I7B0; physiological direction right-to-left; by similarity)
- Balaena mysticetus (Bowhead whale): MB, Myoglobin (R9RZK8; physiological direction right-to-left; by similarity)
- Balaenoptera acutorostrata (Common minke whale) (Balaena rostrata): MB, Myoglobin (P02179; physiological direction right-to-left; by similarity)
- Balaenoptera borealis (Sei whale) (Pollack whale): MB, Myoglobin (Q0KIY1; physiological direction right-to-left; by similarity)
- Balaenoptera edeni (Pigmy Bryde's whale): MB, Myoglobin (Q0KIY2; physiological direction right-to-left; by similarity)
- Balaenoptera physalus (Fin whale) (Balaena physalus): MB, Myoglobin (P02180; physiological direction right-to-left; by similarity)
- Bison bison (American bison) (Bos bison): MB, Myoglobin (P86873; physiological direction right-to-left; by similarity)
- Bos grunniens (Wild yak) (Bos mutus grunniens): MB, Myoglobin (Q2MJN4; physiological direction right-to-left; by similarity)
- Bos taurus (Bovine): MB, Myoglobin (P02192; physiological direction right-to-left; by similarity); NGB, Neuroglobin (Q6WZ19; physiological direction right-to-left; by similarity)
- Brassica napus (Rape): HB2, Anaerobic nitrite reductase HB2 (Q941Q2; physiological direction right-to-left; by similarity)
- Bubalus bubalis (Domestic water buffalo): MB, Myoglobin (P84997; physiological direction right-to-left; by similarity)
- Callithrix jacchus (White-tufted-ear marmoset) (Simia Jacchus): MB, Myoglobin (P02152; physiological direction right-to-left; by similarity)
- Canis lupus familiaris (Dog) (Canis familiaris): MB, Myoglobin (P63113; physiological direction right-to-left; by similarity); NGB, Neuroglobin (Q6WZ18; physiological direction right-to-left; by similarity)
- Capra hircus (Goat): MB, Myoglobin (B7U9B5; physiological direction right-to-left; by similarity)
- Caretta caretta (Loggerhead sea turtle): MB, Myoglobin (P56208; physiological direction right-to-left; by similarity)
- Castor fiber (Eurasian beaver): MB, Myoglobin (P14396; physiological direction right-to-left; by similarity)
- Casuarina glauca (Swamp oak): HBI, Anaerobic nitrite reductase HBI (P08054; physiological direction right-to-left; by similarity); HBII, Anaerobic nitrite reductase HBII (P23244; physiological direction right-to-left; by similarity); SYMA, Anaerobic nitrite reductase SYMA (Q42665; physiological direction right-to-left; by similarity)
- Cerorhinca monocerata (Rhinoceros auklet) (Alca monocerata): MB, Myoglobin (Q7LZM4; physiological direction right-to-left; by similarity)
- Cervus elaphus (Red deer): MB, Myoglobin (P02191; physiological direction right-to-left; by similarity)
- Chaenocephalus aceratus (Blackfin icefish) (Chaenichthys aceratus): ngb, Neuroglobin (P86880; physiological direction right-to-left; by similarity)
- Channichthys rhinoceratus (Unicorn icefish): mb, Myoglobin (Q7T044; physiological direction right-to-left; by similarity)
- Chelonia mydas (Green sea-turtle) (Chelonia agassizi): MB, Myoglobin (P02202; physiological direction right-to-left; by similarity)
- Chionodraco rastrospinosus (Ocellated icefish): mb, Myoglobin (P87497; physiological direction right-to-left; by similarity)
- Ctenodactylus gundi (Northern gundi): MB, Myoglobin (P20856; physiological direction right-to-left; by similarity)
- Cyprinus carpio (Common carp): mb, Myoglobin (P02204; physiological direction right-to-left; by similarity)
- Danio rerio (Zebrafish) (Brachydanio rerio): cygb2, Cytoglobin-2 (Q575S8; physiological direction right-to-left; by similarity); mb, Myoglobin (Q6VN46; physiological direction right-to-left; by similarity); cygb1, Cytoglobin-1 (Q8UUR3; physiological direction right-to-left; by similarity); ngb, Neuroglobin (Q90YJ2; physiological direction right-to-left; by similarity)
- Delphinapterus leucas (Beluga whale): MB, Myoglobin (P83682; physiological direction right-to-left; by similarity)
- Delphinus delphis (Short-beaked common dolphin): MB, Myoglobin (P68276; physiological direction right-to-left; by similarity)
- Didelphis virginiana (North American opossum) (Didelphis marsupialis virginiana): MB, Myoglobin (P02193; physiological direction right-to-left; by similarity)
- Dissostichus mawsoni (Antarctic cod): ngb, Neuroglobin (P86881; physiological direction right-to-left; by similarity)
- Dromaius novaehollandiae (Emu): MB, Myoglobin (P86874; physiological direction right-to-left; by similarity)
- Elephas maximus (Indian elephant): MB, Myoglobin (P02186; physiological direction right-to-left; by similarity)
- Equus quagga burchellii (Burchell's zebra) (Equus burchelli): MB, Myoglobin (P68083; physiological direction right-to-left; by similarity)
- Erinaceus europaeus (Western European hedgehog): MB, Myoglobin (P02156; physiological direction right-to-left; by similarity)
- Erythrocebus patas (Red guenon) (Cercopithecus patas): MB, Myoglobin (P68086; physiological direction right-to-left; by similarity)
- Eschrichtius robustus (California gray whale) (Eschrichtius gibbosus): MB, Myoglobin (P02177; physiological direction right-to-left; by similarity)
- Galeorhinus galeus (Tope shark) (Galeorhinus australis): mb, Myoglobin (P14397; physiological direction right-to-left; by similarity)
- Gallus gallus (Chicken): MB, Myoglobin (P02197; physiological direction right-to-left; by similarity)
- Globicephala melas (Long-finned pilot whale) (Globicephala melaena): MB, Myoglobin (P02174; physiological direction right-to-left; by similarity)
- Glycine max (Soybean) (Glycine hispida): HB1, Anaerobic nitrite reductase Hb1 (I1LJI1; physiological direction right-to-left; by similarity); HB2, Anaerobic nitrite reductase Hb2 (Q42785; physiological direction right-to-left; by similarity)
- Gobionotothen gibberifrons (Humped rockcod) (Notothenia gibberifrons): mb, Myoglobin (Q9DEN9; physiological direction right-to-left; by similarity)
- Gorilla beringei (Eastern gorilla) (Gorilla gorilla beringei): MB, Myoglobin (P02147; physiological direction right-to-left; by similarity)
- Gossypium hirsutum (Upland cotton) (Gossypium mexicanum): HB2, Anaerobic nitrite reductase HB2 (Q93Y92; physiological direction right-to-left; by similarity); HB1, Anaerobic nitrite reductase HB1 (Q947C5; physiological direction right-to-left; by similarity)
- Graptemys geographica (Common map turtle) (Testudo geographica): MB, Myoglobin (P02201; physiological direction right-to-left; by similarity)
- Halichoerus grypus (Gray seal) (Phoca grypus): MB, Myoglobin (P68081; physiological direction right-to-left; by similarity)
- Hemitriakis japanica (Japanese topeshark) (Galeus japanicus): mb, Myoglobin (P14398; physiological direction right-to-left; by similarity)
- Heterodontus portusjacksoni (Port Jackson shark): mb, Myoglobin (P02206; physiological direction right-to-left; by similarity)
- Hordeum vulgare (Barley): HB, Anaerobic nitrite reductase GLB1 (Q42831; physiological direction right-to-left; by similarity)
- Hylobates agilis (Agile gibbon): MB, Myoglobin (P62734; physiological direction right-to-left; by similarity)
- Hystrix cristata (North African crested porcupine): MB, Myoglobin (C0HJQ9; physiological direction right-to-left; by similarity)
- Indopacetus pacificus (Longman's beaked whale) (Mesoplodon pacificus): MB, Myoglobin (Q0KIY9; physiological direction right-to-left; by similarity)
- Inia geoffrensis (Amazon river dolphin) (Delphinus geoffrensis): MB, Myoglobin (P02181; physiological direction right-to-left; by similarity)
- Katsuwonus pelamis (Skipjack tuna) (Scomber pelamis): mb, Myoglobin (Q9DGI8; physiological direction right-to-left; by similarity)
- Kogia breviceps (Pygmy sperm whale) (Physeter breviceps): MB, Myoglobin (Q0KIY5; physiological direction right-to-left; by similarity)
- Kogia sima (Dwarf sperm whale) (Physeter simus): MB, Myoglobin (P02184; physiological direction right-to-left; by similarity)
- Lagostomus maximus (Plains viscacha): MB, Myoglobin (P04250; physiological direction right-to-left; by similarity)
- Lagothrix lagotricha (Brown woolly monkey) (Humboldt's woolly monkey): MB, Myoglobin (P02154; physiological direction right-to-left; by similarity)
- Lepilemur mustelinus (Weasel sportive lemur): MB, Myoglobin (P02169; physiological direction right-to-left; by similarity)
- Lotus japonicus (Lotus corniculatus var. japonicus): GLB1-2, Anaerobic nitrite reductase Glb1-2 (Q3C1F3; physiological direction right-to-left; by similarity); GLB1-1, Anaerobic nitrite reductase Glb1-1 (Q3C1F4; physiological direction right-to-left; by similarity)
- Loxodonta africana (African elephant): MB, Myoglobin (P02187; physiological direction right-to-left; by similarity)
- Lutra lutra (European river otter): MB, Myoglobin (P11343; physiological direction right-to-left; by similarity)
- Lycaon pictus (African wild dog) (Cape hunting dog): MB, Myoglobin (P02159; physiological direction right-to-left; by similarity)
- Macaca fascicularis (Crab-eating macaque) (Cynomolgus monkey): MB, Myoglobin (P02150; physiological direction right-to-left; by similarity)
- Macaca mulatta (Rhesus macaque): NGB, Neuroglobin (Q6WZ20; physiological direction right-to-left; by similarity)
- Makaira nigricans (Atlantic blue marlin): mb, Myoglobin (Q9DGJ1; physiological direction right-to-left; by similarity)
- Medicago sativa (Alfalfa): MHB1, Anaerobic nitrite reductase MHB1 (Q9FVL0; physiological direction right-to-left; by similarity)
- Megaptera novaeangliae (Humpback whale) (Balaena novaeangliae): MB, Myoglobin (P02178; physiological direction right-to-left; by similarity)
- Meleagris gallopavo (Wild turkey): MB, Myoglobin (G1NJB6; physiological direction right-to-left; by similarity)
- Meles meles (Eurasian badger): MB, Myoglobin (P02157; physiological direction right-to-left; by similarity)
- Mesoplodon carlhubbsi (Hubb's beaked whale): MB, Myoglobin (P02183; physiological direction right-to-left; by similarity)
- Mesoplodon stejnegeri (Bering sea beaked whale): MB, Myoglobin (Q0KIY0; physiological direction right-to-left; by similarity)
- Mus musculus (Mouse): Mb, Myoglobin (P04247; physiological direction right-to-left; by similarity); Cygb, Cytoglobin (Q9CX80; physiological direction right-to-left; by similarity); Ngb, Neuroglobin (Q9ER97; physiological direction right-to-left; by similarity)
- Mustelus antarcticus (Gummy shark): mb, Myoglobin (P14399; physiological direction right-to-left; by similarity)
- Nannospalax ehrenbergi (Levantine blind mole-rat) (Nannospalax judaei): MB, Myoglobin (P04248; physiological direction right-to-left; by similarity)
- Notothenia neglecta (Yellowbelly rockcod) (Notothenia coriiceps neglecta): mb, Myoglobin (Q9DEN8; physiological direction right-to-left; by similarity)
- Nycticebus coucang (Malaysian slow loris) (Tardigradus coucang): MB, Myoglobin (P02167; physiological direction right-to-left; by similarity)
- Ochotona curzoniae (Black-lipped pika): MB, Myoglobin (Q6PL31; physiological direction right-to-left; by similarity)
- Ochotona princeps (Southern American pika): MB, Myoglobin (P02171; physiological direction right-to-left; by similarity)
- Oncorhynchus mykiss (Rainbow trout) (Salmo gairdneri): ngb1, Neuroglobin-1 (P59742; physiological direction right-to-left; by similarity); ngb2, Neuroglobin-2 (P59743; physiological direction right-to-left; by similarity)
- Ondatra zibethicus (Muskrat): MB, Myoglobin (P32428; physiological direction right-to-left; by similarity)
- Orcinus orca (Killer whale) (Delphinus orca): MB, Myoglobin (P02173; physiological direction right-to-left; by similarity)
- Ornithorhynchus anatinus (Duckbill platypus): MB, Myoglobin (P02196; physiological direction right-to-left; by similarity)
- Orycteropus afer (Aardvark): MB, Myoglobin (P02164; physiological direction right-to-left; by similarity)
- Oryctolagus cuniculus (Rabbit): MB, Myoglobin (P02170; physiological direction right-to-left; by similarity); NGB, Neuroglobin (Q6EV97; physiological direction right-to-left; by similarity)
- Oryza sativa subsp. indica (Rice): NSHB2, Anaerobic nitrite reductase NSHB2 (A2XE45; physiological direction right-to-left; by similarity); NSHB1, Anaerobic nitrite reductase NSHB1 (A2XE98; physiological direction right-to-left; by similarity); NSHB3, Anaerobic nitrite reductase NSHB3 (A2XE99; physiological direction right-to-left; by similarity); NSHB4, Anaerobic nitrite reductase NSHB4 (A2XEA0; physiological direction right-to-left; by similarity); NSHB5, Anaerobic nitrite reductase NSHB5 (A2Y6J9; physiological direction right-to-left; by similarity)
- Oryzias latipes (Japanese rice fish) (Japanese killifish): cygb2, Cytoglobin-2 (Q575S9; physiological direction right-to-left; by similarity); cygb1, Cytoglobin-1 (Q575T0; physiological direction right-to-left; by similarity)
- Osphranter rufus (Red kangaroo) (Macropus rufus): MB, Myoglobin (P02194; physiological direction right-to-left; by similarity)
- Otocyon megalotis (Bat-eared fox): MB, Myoglobin (P63114; physiological direction right-to-left; by similarity)
- Otolemur crassicaudatus (Brown greater galago) (Galago crassicaudatus): MB, Myoglobin (P02168; physiological direction right-to-left; by similarity)
- Ovis aries (Sheep): MB, Myoglobin (P02190; physiological direction right-to-left; by similarity)
- Pagetodes antarcticus (Long-fingered icefish) (Cryodraco antarcticus): mb, Myoglobin (Q9DEP0; physiological direction right-to-left; by similarity)
- Pan troglodytes (Chimpanzee): MB, Myoglobin (P02145; physiological direction right-to-left; by similarity); NGB, Neuroglobin (Q3KN66; physiological direction right-to-left; by similarity)
- Papio anubis (Olive baboon): MB, Myoglobin (P68084; physiological direction right-to-left; by similarity)
- Parasponia andersonii (Sponia andersonii): HB, Anaerobic nitrite reductase (P68168; physiological direction right-to-left; by similarity)
- Parasponia rigida: Anaerobic nitrite reductase (P68169; physiological direction right-to-left; by similarity)
- Peponocephala electra (Melon-headed whale) (Lagenorhynchus electra): MB, Myoglobin (Q0KIY3; physiological direction right-to-left; by similarity)
- Perodicticus potto edwarsi (Potto): MB, Myoglobin (P02166; physiological direction right-to-left; by similarity)
- Phalacrocorax capillatus (Japanese cormorant) (Phalacrocorax filamentosus): MB, Myoglobin (Q7LZM3; physiological direction right-to-left; by similarity)
- Phoca vitulina (Harbor seal): MB, Myoglobin (P68080; physiological direction right-to-left; by similarity)
- Phocoena phocoena (Harbor porpoise): MB, Myoglobin (P68278; physiological direction right-to-left; by similarity)
- Phocoenoides dalli dalli (Dall's porpoise): MB, Myoglobin (P68277; physiological direction right-to-left; by similarity)
- Physcomitrium patens (Spreading-leaved earth moss) (Physcomitrella patens): GLB0, Anaerobic nitrite reductase GLB0 (Q9M630; physiological direction right-to-left; by similarity)
- Physeter macrocephalus (Sperm whale) (Physeter catodon): MB, Myoglobin (P02185; physiological direction right-to-left; by similarity)
- Pongo pygmaeus (Bornean orangutan): MB, Myoglobin (P02148; physiological direction right-to-left; by similarity)
- Proechimys guairae (Guaira spiny rat): MB, Myoglobin (P04249; physiological direction right-to-left; by similarity)
- Pseudochaenichthys georgianus (South Georgia icefish): mb, Myoglobin (Q9DEP1; physiological direction right-to-left; by similarity)
- Pusa sibirica (Baikal seal) (Phoca sibirica): MB, Myoglobin (P30562; physiological direction right-to-left; by similarity)
- Rangifer tarandus (Reindeer) (Cervus tarandus): MB, Myoglobin (C0HJR0; physiological direction right-to-left; by similarity)
- Rattus norvegicus (Rat): Cygb, Cytoglobin (Q921A4; physiological direction right-to-left; by similarity); Ngb, Neuroglobin (Q99JA8; physiological direction right-to-left; by similarity); Mb, Myoglobin (Q9QZ76; physiological direction right-to-left; by similarity)
- Rousettus aegyptiacus (Egyptian fruit bat) (Pteropus aegyptiacus): MB, Myoglobin (P02163; physiological direction right-to-left; by similarity)
- Saimiri sciureus (Common squirrel monkey): MB, Myoglobin (P02155; physiological direction right-to-left; by similarity)
- Sapajus apella (Brown-capped capuchin) (Cebus apella): MB, Myoglobin (P02153; physiological direction right-to-left; by similarity)
- Sarda chiliensis (Pacific bonito) (Pelamys chiliensis): mb, Myoglobin (Q9DGJ0; physiological direction right-to-left; by similarity)
- Sciurus vulgaris (Eurasian red squirrel): MB, Myoglobin (C0HKB7; physiological direction right-to-left; by similarity)
- Scomber japonicus (Chub mackerel): mb, Myoglobin (Q9DGI9; physiological direction right-to-left; by similarity)
- Semnopithecus entellus (Northern plains gray langur) (Presbytis entellus): MB, Myoglobin (P68085; physiological direction right-to-left; by similarity)
- Solanum lycopersicum (Tomato) (Lycopersicon esculentum): HB2, Anaerobic nitrite reductase HB2 (Q941P9; physiological direction right-to-left; by similarity)
- Stenella attenuata (Pantropical spotted dolphin) (Steno attenuatus): MB2, Myoglobin-2 (Q0KIY6; physiological direction right-to-left; by similarity); MB1, Myoglobin-1 (Q0KIY7; physiological direction right-to-left; by similarity)
- Struthio camelus (Common ostrich): MB, Myoglobin (P85077; physiological direction right-to-left; by similarity)
- Sus scrofa (Pig): MB, Myoglobin (P02189; physiological direction right-to-left; by similarity); NGB, Neuroglobin (Q6WZ17; physiological direction right-to-left; by similarity)
- Symphalangus syndactylus (Siamang) (Hylobates syndactylus): MB, Myoglobin (P62735; physiological direction right-to-left; by similarity)
- Tachyglossus aculeatus aculeatus (Southeast Australian short-beaked echidna): MB, Myoglobin (P02195; physiological direction right-to-left; by similarity)
- Tetraodon nigroviridis (Spotted green pufferfish) (Chelonodon nigroviridis): mb, Myoglobin (Q701N9; physiological direction right-to-left; by similarity); ngb, Neuroglobin (Q90W04; physiological direction right-to-left; by similarity)
- Thunnus alalunga (Albacore) (Scomber alalunga): mb, Myoglobin (Q9DGJ2; physiological direction right-to-left; by similarity)
- Thunnus albacares (Yellowfin tuna) (Neothunnus macropterus): mb, Myoglobin (P02205; physiological direction right-to-left; by similarity)
- Thunnus obesus (Bigeye tuna): mb, Myoglobin (Q76G09; physiological direction right-to-left; by similarity)
- Thunnus orientalis (North Pacific bluefin tuna) (Thunnus thynnus orientalis): mb, Myoglobin (P68190; physiological direction right-to-left; by similarity)
- Thunnus thynnus (Atlantic bluefin tuna) (Scomber thynnus): mb, Myoglobin (P68189; physiological direction right-to-left; by similarity)
- Trema tomentosum (Peach-leaf poison-bush) (Celtis tomentosa): GLB1, Anaerobic nitrite reductase GLB1 (P07803; physiological direction right-to-left; by similarity)
- Tupaia glis (Common tree shrew) (Sorex glis): MB, Myoglobin (P02165; physiological direction right-to-left; by similarity)
- Tursiops truncatus (Atlantic bottle-nosed dolphin) (Delphinus truncatus): MB, Myoglobin (P68279; physiological direction right-to-left; by similarity)
- Uria lomvia (Thick-billed murre): MB, Myoglobin (Q7LZM1; physiological direction right-to-left; by similarity)
- Varanus varius (Lace monitor lizard) (Lacerta varia): MB, Myoglobin (P02203; physiological direction right-to-left; by similarity)
- Vulpes chama (Cape fox): MB, Myoglobin (P02160; physiological direction right-to-left; by similarity)
- Zalophus californianus (California sealion): MB, Myoglobin (P02161; physiological direction right-to-left; by similarity)
- Zea mays (Maize): HB, Anaerobic nitrite reductase GLB1 (Q9FY42; physiological direction right-to-left; by similarity)
- Zea mays subsp. parviglumis (Balsas teosinte): HB, Anaerobic nitrite reductase GLB1 (Q9M593; physiological direction right-to-left; by similarity)
- Ziphius cavirostris (Cuvier's beaked whale) (Goose-beaked whale): MB, Myoglobin (P02182; physiological direction right-to-left; by similarity)

Literature: PMID:21495624, PMID:16041407

These participants make up RHEA:77711: Fe(III)-heme b-[protein] + nitric oxide + H2O = Fe(II)-heme b-[protein] + nitrite + 2 H(+)
Cross-references: MetaCyc RXN-16805
Specific form of: 2 nitrite + AH2 + 2 H(+) = 2 nitric oxide + A + 2 H2O (RHEA:57488)
